Organism: Escherichia coli K-12

## Function
Involved in transporter activity. Part of a binding-protein-dependent transport system for aliphatic sulfonates. Probably responsible for the translocation of the substrate across the membrane.

Enzyme or complex: Putative aliphatic sulfonates transport permease protein ssuC (ssuC, UniProt P75851)